Thiamine diphosphate biosynthesis in Trieres chinensis (Marine centric diatom) (Odontella sinensis)

Class: Cofactor biosynthesis

Member: Thiazole synthase, gene thiG, UniProt P49570, EC 2.8.1.10
  [ThiS sulfur-carrier protein]-C-terminal-Gly-aminoethanethioate + 2-iminoacetate + 1-deoxy-D-xylulose 5-phosphate = [ThiS sulfur-carrier protein]-C-terminal Gly-Gly + 2-[(2R,5Z)-2-carboxy-4-methylthiazol-5(2H)-ylidene]ethyl phosphate + 2 H2O + H(+) [RHEA:26297]
  Location: Plastid, chloroplast
  Function: Catalyzes the rearrangement of 1-deoxy-D-xylulose 5-phosphate (DXP) to produce the thiazole phosphate moiety of thiamine. Sulfur is provided by the thiocarboxylate moiety of the carrier protein ThiS. In vitro, sulfur can be provided by H(2)S.
  Evidence for the pathway: by sequence model
